MNXR169641: reaction in the MetaNetX namespace

Reaction: adenosine 3',5'-bisphosphate + H(+) + 17alpha-ethynylestradiol 3-sulfate = 3'-phosphoadenylyl sulfate + 17alpha-ethynylestradiol
Mass and charge balanced.
Compounds:
- adenosine 3',5'-bisphosphate (MNXM1103458; chebi:58343), C10H11N5O10P2, charge -4, SMILES NC1=NC=NC2=C1N=CN2[C@@H]1O[C@H](COP(=O)([O-])[O-])[C@@H](OP(=O)([O-])[O-])[C@H]1O
- H(+) (MNXM1; mnx:PROTON), H, charge 1, SMILES [H+]
- 17alpha-ethynylestradiol 3-sulfate (MNXM468430; chebi:133978), C20H23O5S, charge -1, SMILES C#C[C@]1(O)CC[C@H]2[C@@H]3CCC4=C(C=CC(OS(=O)(=O)[O-])=C4)[C@H]3CC[C@@]21C
- 3'-phosphoadenylyl sulfate (MNXM1104555; chebi:58339), C10H11N5O13P2S, charge -4, SMILES NC1=NC=NC2=C1N=CN2[C@@H]1O[C@H](COP(=O)([O-])OS(=O)(=O)[O-])[C@@H](OP(=O)([O-])[O-])[C@H]1O
- 17alpha-ethynylestradiol (MNXM734400; chebi:4903), C20H24O2, charge 0, SMILES C#C[C@]1(O)CC[C@H]2[C@@H]3CCC4=C(C=CC(O)=C4)[C@H]3CC[C@@]21C

The same reaction in each source database:
- Rhea 51228: 17alpha-ethynylestradiol + 3'-phosphoadenylyl sulfate = 17alpha-ethynylestradiol 3-sulfate + adenosine 3',5'-bisphosphate + H(+)
